Relations of Homo sapiens CHMP2A in Comparative Toxicogenomics Database, through Pathway Commons

CHMP2A is affected by 17beta-estradiol [PMID 23019147]; Selenium [PMID 19244175]; all-trans-retinoic acid [PMID 33167477]; aristolochic acid A [PMID 33212167]; benzo[a]pyrene [PMID 27901495]; bisphenol F [PMID 34186270]; carbamazepine [PMID 25979313]; cobalt dichloride [PMID 19320972]; cyclosporin A [PMID 25562108]; disodium selenite [PMID 18175754]; doxorubicin [PMID 29803840]; folic acid [PMID 21867686]; ivermectin [PMID 32959892]; temozolomide [PMID 31758290]; tert-butyl hydroperoxide [PMID 15336504]; valproic acid [PMID 23179753, 23527032, 25979313, 27188386, 29154799].